5-Carboxy-2-oxohept-3-enedioate (cpd02507) in ModelSEED biochemistry

formula C8H5O7, charge -3, mass 213.0; SMILES O=C([O-])C[C@H](/C=C/C(=O)C(=O)[O-])C(=O)[O-]; InChIKey WHGVLEMQINVDLH-QPHDTYRISA-K

Synonyms: (2R,3E)-5-oxopent-3-ene-1,2,5-tricarboxylate; (3E,5R)-2-oxo-5-(carboxymethyl)-3-hexenedioate; (3E,5R)-5-carboxy-2-oxohept-3-enedioate; 1-oxopent-3-ene-1,4,5-tricarboxylate; 5-Oxopent-3-ene-1,2,5-tricarboxylate; 5-carboxy-2-oxohex-3-ene-1,6-dioate; 5-oxopent-3-ene-1,2,5-tricarboxylate; OPET

KEGG C04052; MetaCyc CPD-785; ChEBI 87491; BiGG 5cohe

Formed in:
- 5-Carboxymethyl-2-hydroxymuconate <=> 5-Carboxy-2-oxohept-3-enedioate (rxn03040, EC 5.3.3.10)
Consumed in:
- H+ + 5-Carboxy-2-oxohept-3-enedioate => CO2 + 2-Oxohept-3-enedioate (rxn02884, EC 4.1.1.68)
- H+ + 5-Carboxy-2-oxohept-3-enedioate => CO2 + 2-Hydroxyhepta-2,4-dienedioate (rxn03041, EC 4.1.1.68)